Enzyme: GRIK2
Organism: Arabidopsis thaliana
Source: iPTMnet
Note: the organism is that of the substrates

Substrates (phosphorylation sites) (3):
- GRIK2 (geminivirus rep interacting kinase 2): T153 (UniProt); PMID 20164192
- KIN10 (SNF1 kinase homolog 10): T175 (UniProt); PMID 19302419
- KIN11 (SNF1 kinase homolog 11): T176 (UniProt); PMID 19339507
